RHEA:42800: 4,4'-diapophytoene desaturase (4,4'-diapolycopene-forming)

Enzyme classification: EC 1.3.8.2, 4,4'-diapophytoene desaturase (4,4'-diapolycopene-forming)
Equation: 15-cis-4,4'-diapophytoene + 3 FAD + 3 H(+) = all-trans-4,4'-diaponeurosporene + 3 FADH2
Left side:
- 15-cis-4,4'-diapophytoene: CHEBI:62738; formula C30H48, charge 0; SMILES CC(C)=CCC/C(C)=C/CC/C(C)=C/C=C\C=C(/C)CC/C=C(\C)CCC=C(C)C
- 3 x FAD [FAD(3−)]: CHEBI:57692; formula C27H30N9O15P2, charge -3; SMILES Cc1cc2nc3c(=O)[n-]c(=O)nc-3n(C[C@H](O)[C@H](O)[C@H](O)COP(=O)([O-])OP(=O)([O-])OC[C@H]3O[C@@H](n4cnc5c(N)ncnc54)[C@H](O)[C@@H]3O)c2cc1C
- 3 x H(+) [hydron]: CHEBI:15378; formula H, charge 1; SMILES [H+]
Right side:
- all-trans-4,4'-diaponeurosporene [4,4'-diaponeurosporene]: CHEBI:62743; formula C30H42, charge 0; SMILES CC(C)=C/C=C/C(C)=C/C=C/C(C)=C/C=C/C=C(C)/C=C/C=C(\C)CCC=C(C)C
- 3 x FADH2 [FADH2(2−)]: CHEBI:58307; formula C27H33N9O15P2, charge -2; SMILES Cc1cc2c(cc1C)N(C[C@H](O)[C@H](O)[C@H](O)COP(=O)([O-])OP(=O)([O-])OC[C@H]1O[C@@H](n3cnc4c(N)ncnc43)[C@H](O)[C@@H]1O)c1[nH]c(=O)[nH]c(=O)c1N2
Reaction SMILES (left to right): CC(C)=CCC/C(C)=C/CC/C(C)=C/C=C\C=C(/C)CC/C=C(\C)CCC=C(C)C.CC1=CC2=C(C=C1C)N(C[C@H](O)[C@H](O)[C@H](O)COP(=O)([O-])OP(=O)([O-])OC[C@H]1O[C@@H](N3C=NC4=C3N=CN=C4N)[C@H](O)[C@@H]1O)C1=NC(=O)[N-]C(=O)C1=N2.CC1=CC2=C(C=C1C)N(C[C@H](O)[C@H](O)[C@H](O)COP(=O)([O-])OP(=O)([O-])OC[C@H]1O[C@@H](N3C=NC4=C3N=CN=C4N)[C@H](O)[C@@H]1O)C1=NC(=O)[N-]C(=O)C1=N2.CC1=CC2=C(C=C1C)N(C[C@H](O)[C@H](O)[C@H](O)COP(=O)([O-])OP(=O)([O-])OC[C@H]1O[C@@H](N3C=NC4=C3N=CN=C4N)[C@H](O)[C@@H]1O)C1=NC(=O)[N-]C(=O)C1=N2.[H+].[H+].[H+]>>CC(C)=C/C=C/C(C)=C/C=C/C(C)=C/C=C/C=C(C)/C=C/C=C(\C)CCC=C(C)C.CC1=CC2=C(C=C1C)N(C[C@H](O)[C@H](O)[C@H](O)COP(=O)([O-])OP(=O)([O-])OC[C@H]1O[C@@H](N3C=NC4=C3N=CN=C4N)[C@H](O)[C@@H]1O)C1=C(N2)C(=O)NC(=O)N1.CC1=CC2=C(C=C1C)N(C[C@H](O)[C@H](O)[C@H](O)COP(=O)([O-])OP(=O)([O-])OC[C@H]1O[C@@H](N3C=NC4=C3N=CN=C4N)[C@H](O)[C@@H]1O)C1=C(N2)C(=O)NC(=O)N1.CC1=CC2=C(C=C1C)N(C[C@H](O)[C@H](O)[C@H](O)COP(=O)([O-])OP(=O)([O-])OC[C@H]1O[C@@H](N3C=NC4=C3N=CN=C4N)[C@H](O)[C@@H]1O)C1=C(N2)C(=O)NC(=O)N1
Status: approved, chemically balanced.
Gene Ontology function: GO:0102223 4,4'-diapophytoene desaturase (4,4'-diaponeurosporene-forming) activity
Cross-references: KEGG R07653; MetaCyc RXN-15614
Comment: Multi-step reaction: RHEA:31395 + RHEA:31399 + RHEA:31403

Enzymes curated in Swiss-Prot (11 proteins, 11 organisms):
- Staphylococcus aureus (strain Newman): crtN, 4,4'-diapophytoene desaturase (4,4'-diaponeurosporene-forming) (O07855; experimental; PMID:10498735, PMID:11566453, PMID:8002598)
- Staphylococcus aureus (strain COL): crtN, 4,4'-diapophytoene desaturase (4,4'-diaponeurosporene-forming) (Q5HCY9; by similarity)
- Staphylococcus aureus (strain MRSA252): crtN, 4,4'-diapophytoene desaturase (4,4'-diaponeurosporene-forming) (Q6GDN7; by similarity)
- Staphylococcus aureus (strain MSSA476): crtN, 4,4'-diapophytoene desaturase (4,4'-diaponeurosporene-forming) (Q6G6B3; by similarity)
- Staphylococcus aureus (strain MW2): crtN, 4,4'-diapophytoene desaturase (4,4'-diaponeurosporene-forming) (Q8NUQ6; by similarity)
- Staphylococcus aureus (strain Mu50 / ATCC 700699): crtN, 4,4'-diapophytoene desaturase (4,4'-diaponeurosporene-forming) (Q99R76; by similarity)
- Staphylococcus aureus (strain N315): crtN, 4,4'-diapophytoene desaturase (4,4'-diaponeurosporene-forming) (Q7A3E2; by similarity)
- Staphylococcus aureus (strain NCTC 8325 / PS 47): crtN, 4,4'-diapophytoene desaturase (4,4'-diaponeurosporene-forming) (Q2FV60; by similarity)
- Staphylococcus aureus (strain USA300): crtN, 4,4'-diapophytoene desaturase (4,4'-diaponeurosporene-forming) (Q2FDU6; by similarity)
- Staphylococcus aureus (strain bovine RF122 / ET3-1): crtN, 4,4'-diapophytoene desaturase (4,4'-diaponeurosporene-forming) (Q2YWE8; by similarity)
- Staphylococcus haemolyticus (strain JCSC1435): crtN, 4,4'-diapophytoene desaturase (4,4'-diaponeurosporene-forming) (Q4L975; by similarity)

Literature: PMID:11566453, PMID:15933032, PMID:19618272, PMID:10498735, PMID:8002598
